Candidate Homo sapiens genes, from OCR of the figure and alias matching: FOXM1, PDK1, PTEN, FAAH

Caption: Partial hepatectomy stimulates anandamide production through a pathway involving conjugation of arachidonic acid and ethanolamine by FAAH. The generated anandamide, which may cross the cellular membrane either by passive diffusion (dotted arrow) or through a specific transporter [putative anandamide transporter (AT), solid arrow], promotes hepatocytes regeneration through activation of both CB1 (as shown by Mukhopadhyay et al.) () and CB2 (as shown by Teixeira-Clerc et al.) (). After CB1 receptor activation, anandamide induces the forkhead-box M1 (FoxM1) transcriptor factor, which is involved in mitotic progression. The CB1-mediated induction of FoxM1 involves the Akt/PTEN (protein kinase B/phosphatase and tensin homolog deleted on chromosome 10) signaling pathway. The intracellular mechanisms associated with CB2-stimulated cell proliferation have been not studied to date. Note that anandamide could stimulate liver regeneration as a paracrine (as shown in this figure) and/or an autocrine lipid mediator. GP-AEA, glycerophospho-anandamide; NArPE, N-arachidonoyl phosphatidylethanolamine.
Paper: Unique pathway for anandamide synthesis and liver regeneration. Angelo A. Izzo, et al. Proc Natl Acad Sci U S A. 2011 Apr 19;108(16):6339-6340. PMC3080979, F2
Pathway figure: Partial hepatectomy stimulates anandamide production through a pathway involving conjugation of arachidonic acid and ethanolamine by FAAH
